Tyrosine, Tryptophan, and Phenylalanine Metabolism in Escherichia coli O111:H- str. 11128
Subsystem of iECO111_1330, a genome-scale metabolic model of Escherichia coli O111:H- str. 11128. It holds 23 reactions and 24 genes.

- D-Erythrose 4-phosphate + H2O + Phosphoenolpyruvate => 2-Dehydro-3-deoxy-D-arabino-heptonate 7-phosphate + Phosphate in the cytosol. 3-deoxy-D-arabino-heptulosonate 7-phosphate synthetase (EC 2.5.1.54), encoded by aroF [ECO111_3322] or aroG [ECO111_0764] or aroH [ECO111_2174]. Rhea 14718, 14719; KEGG R01826; MetaNetX MNXR97218.
- 2-Dehydro-3-deoxy-D-arabino-heptonate 7-phosphate => 3-Dehydroquinate + Phosphate in the cytosol. 3-dehydroquinate synthase (EC 4.2.3.4), encoded by aroB [ECO111_4198]. Rhea 21968, 21970; KEGG R03083; MetaNetX MNXR97447.
- 3-Dehydroquinate => 3-Dehydroshikimate + H2O in the cytosol. 3-dehydroquinate dehydratase, irreversible (EC 4.2.1.10), encoded by aroD [ECO111_2162]. Rhea 21099, 21097; KEGG R03084; MetaNetX MNXR97449.
- 3-Dehydroshikimate + H+ + Nicotinamide adenine dinucleotide phosphate - reduced <=> Nicotinamide adenine dinucleotide phosphate + Shikimate in the cytosol. Shikimate dehydrogenase (EC 1.1.1.25, 1.1.1.282), encoded by ydiB [ECO111_2161] or aroE [ECO111_4101]. Rhea 17739, 17738; KEGG R02413; MetaNetX MNXR104378.
- ATP + Shikimate => ADP + H+ + Shikimate 5-phosphate in the cytosol. Shikimate kinase (EC 2.7.1.71), encoded by aroK [ECO111_4199] or aroL [ECO111_0418]. Rhea 13121, 13122; KEGG R02412; MetaNetX MNXR104379.
- Phosphoenolpyruvate + Shikimate 5-phosphate <=> 5-O-(1-Carboxyvinyl)-3-phosphoshikimate + Phosphate in the cytosol. 3-phosphoshikimate 1-carboxyvinyltransferase (EC 2.5.1.19), encoded by aroA [ECO111_0976]. Rhea 21259, 21257; KEGG R03460; MetaNetX MNXR103226.
- 5-O-(1-Carboxyvinyl)-3-phosphoshikimate => Chorismate + Phosphate in the cytosol. Chorismate synthase (EC 4.2.3.5), encoded by aroC [ECO111_3077]. Rhea 21020, 21023; KEGG R01714; MetaNetX MNXR96709.
- Chorismate + L-Glutamine => Anthranilate + L-Glutamate + H+ + Pyruvate in the cytosol. Anthranilate synthase (EC 4.1.3.27), encoded by trpD [ECO111_1643] and trpE [ECO111_1644]. Rhea 21734, 21733; KEGG R00986; MetaNetX MNXR95843.
- Acetyl-CoA + Anthranilate => N-Acetylanthranilate + Coenzyme A in the cytosol. Acetyl-CoA:anthranilate acetyltransferase, encoded by nhoA [ECO111_1854]. Rhea 28551, 28550; MetaNetX MNXR95213.
- Anthranilate + 5-Phospho-alpha-D-ribose 1-diphosphate => Diphosphate + N-(5-Phospho-D-ribosyl)anthranilate in the cytosol. Anthranilate phosphoribosyltransferase (EC 2.4.2.18), encoded by trpD [ECO111_1643]. Rhea 11771, 11770; KEGG R01073; MetaNetX MNXR95842.
- N-(5-Phospho-D-ribosyl)anthranilate => 1-(2-Carboxyphenylamino)-1-deoxy-D-ribulose 5-phosphate in the cytosol. Phosphoribosylanthranilate isomerase (irreversible) (EC 5.3.1.24), encoded by trpC [ECO111_1642]. Rhea 21543, 21542; KEGG R03509; MetaNetX MNXR103156.
- 1-(2-Carboxyphenylamino)-1-deoxy-D-ribulose 5-phosphate + H+ => C'-(3-Indolyl)-glycerol 3-phosphate + CO2 + H2O in the cytosol. Indole-3-glycerol-phosphate synthase (EC 4.1.1.48), encoded by trpC [ECO111_1642]. Rhea 23476, 23479; KEGG R03508; MetaNetX MNXR100814.
- C'-(3-Indolyl)-glycerol 3-phosphate + L-Serine => Glyceraldehyde 3-phosphate + H2O + L-Tryptophan in the cytosol. Tryptophan synthase (indoleglycerol phosphate) (EC 4.2.1.20), encoded by trpA [ECO111_1640] and trpB [ECO111_1641]. Rhea 10535, 10533; KEGG R02722; MetaNetX MNXR104343.
- H2O + L-Tryptophan <=> Indole + Ammonium + Pyruvate in the cytosol. Tryptophanase (L-tryptophan) (EC 4.1.99.1), encoded by tnaA [ECO111_4535]. Rhea 19556, 19553; KEGG R00673; MetaNetX MNXR104941.
- Indole + L-Serine => H2O + L-Tryptophan in the cytosol. Tryptophan synthase (indole) (EC 4.2.1.122, 4.2.1.20), encoded by trpA [ECO111_1640] and trpB [ECO111_1641]. Rhea 26436, 26435; KEGG R00674; MetaNetX MNXR104946.
- C'-(3-Indolyl)-glycerol 3-phosphate => Glyceraldehyde 3-phosphate + Indole in the cytosol. Tryptophan synthase (indoleglycerol phosphate) (EC 4.1.2.8, 4.2.1.20), encoded by trpA [ECO111_1640] and trpB [ECO111_1641]. Rhea 14082, 14081; KEGG R02340; MetaNetX MNXR99889.
- 2-Oxoglutarate + L-Tyrosine <=> 3-(4-Hydroxyphenyl)pyruvate + L-Glutamate in the cytosol. Tyrosine transaminase (EC 2.6.1.57, 2.6.1.5, 2.6.1.9, 2.6.1.1), encoded by tyrB [ECO111_4928] or aspC [ECO111_0996]. Rhea 15094, 15096; KEGG R00734; MetaNetX MNXR105000.
- 2-Oxoglutarate + L-Phenylalanine <=> L-Glutamate + Phenylpyruvate in the cytosol. Phenylalanine transaminase (EC 2.6.1.57, 2.6.1.5, 2.6.1.9, 2.6.1.1), encoded by tyrB [ECO111_4928] or aspC [ECO111_0996] or ilvE [ECO111_4596]. Rhea 25153, 25155; KEGG R00694; MetaNetX MNXR126234.
- Chorismate => Prephenate in the cytosol. Chorismate mutase (EC 5.4.99.5), encoded by pheA [ECO111_3320] or tyrA [ECO111_3321]. Rhea 13897, 13899; KEGG R01715; MetaNetX MNXR96708.
- Nicotinamide adenine dinucleotide + Prephenate => 3-(4-Hydroxyphenyl)pyruvate + CO2 + Nicotinamide adenine dinucleotide - reduced in the cytosol. Prephenate dehydrogenase (EC 1.3.1.12), encoded by tyrA [ECO111_3321]. Rhea 13872, 13870; KEGG R01728; MetaNetX MNXR103121.
- H+ + Prephenate => CO2 + H2O + Phenylpyruvate in the cytosol. Prephenate dehydratase (EC 4.2.1.91, 4.2.1.51), encoded by pheA [ECO111_3320]. Rhea 21648, 21649; KEGG R01373; MetaNetX MNXR126086.
- Nicotinamide adenine dinucleotide + Quinate <=> 3-Dehydroquinate + 2 H+ + Nicotinamide adenine dinucleotide - reduced in the cytosol. Quinate dehydrogenase (EC 1.1.1.24, 1.1.1.282), encoded by ydiB [ECO111_2161]. Rhea 22365, 22367; KEGG R01872; MetaNetX MNXR103398.
- H2O + Phosphotyrosine => Phosphate + L-Tyrosine in the periplasm. Phospho-L-tyrosine phosphatase (periplasmic), encoded by aphA [ECO111_4930]. Rhea 30866, 30863; MetaNetX MNXR104998.